Potassium voltage-gated channel subfamily KQT member 5 (gene KCNQ5, UniProt Q9NR82, HMDBP10845, locus 6q14); also called KQT-like 5, Potassium channel subunit alpha KvLQT5, Voltage-gated potassium channel subunit Kv7.5

Organism: Homo sapiens
Location: Membrane; Multi-pass membrane protein
General function: Involved in ion channel activity
Specific function: Probably important in the regulation of neuronal excitability. Associates with KCNQ3 to form a potassium channel which contributes to M-type current, a slowly activating and deactivating potassium conductance which plays a critical role in determining the subthreshold electrical excitability of neurons. May contribute, with other potassium channels, to the molecular diversity of an heterogeneous population of M-channels, varying in kinetic and pharmacological properties, which underlie this physiologically important current. Insensitive to tetraethylammonium, but inhibited by barium, linopirdine and XE991. Activated by niflumic acid and the anticonvulsant retigabine. Muscarine suppresses KCNQ5 current in Xenopus oocytes in which cloned KCNQ5 channels were coexpressed with M(1) muscarinic receptors
Domains: Ion_trans (PF00520), KCNQ_channel (PF03520)

Associated metabolites
Potassium; Linopirdine; Retigabine

Gene Ontology
Component: voltage-gated potassium channel complex; membrane; protein complex; macromolecular complex; ion channel complex; cell part; cation channel complex; potassium channel complex
Function: voltage-gated potassium channel activity; potassium channel activity; cation channel activity; ion channel activity; ion transmembrane transporter activity; substrate-specific transmembrane transporter activity; transmembrane transporter activity; transporter activity
Process: cation transport; transmembrane transport; ion transport; transport; establishment of localization; monovalent inorganic cation transport; potassium ion transport

References
PMID 14574404, PMID 15489334, PMID 16959974, PMID 11159685, PMID 10787416, PMID 10816588